Pathway figure: TORC2-regulated PM sterol retrograde transport as a general mechanism to adapt to PM stresses
Paper: A dynamic feedback loop between retrograde sterol transport and TORC2 controls adaptation of the plasma membrane to stress. Maria G Tettamanti, et al. EMBO J. 2025 Dec;44(24). PMC12705765, F5

Caption: (A) During steady state, the majority of PM ergosterol is biochemically inaccessible. An excess of free sterols or TORC2 inhibition, and thereby release of Lam2/4 inhibition, promotes PM–ER retrograde transport of sterols. Several stresses (small amphipaths, hyperosmotic shock, branched actin nucleation inhibition by CK-666, heat shock) lead to an increase in sterol retrograde transport by Lam2/4 and TORC2 inhibition. For simplicity, the model does not depict the PM invaginations that are also triggered by these stresses. Retrograde sterol transport has a role in relieving the PM stress and adapting the PM to a post-stress status, thus reactivating TORC2. In the case of hyperosmotic shock, the Hog1 pathway has a major role in stress recovery. In the case of heat shock, there appears to be a second signal that activates TORC2. (B) Proposed speculative mechanism for small amphipaths: large amounts of small amphipaths intercalate passively into the outer leaflet PM, which leads to the mobilization of sterols from lipid complexes. Free sterols flip-flop to the inner PM leaflet to buffer differential stress. At the inner PM leaflet, excess free sterols are extracted by disinhibited Lam2/4 sterol transporters, which adapt the PM to its post-stress status
